2,2',3-trihydroxydiphenyl ether + O2 + H(+) = 2-hydroxy-6-(2-hydroxyphenoxy)-6-oxo-cis,cis-hexa-2,4-dienoate
Rhea reaction RHEA:42476

Left side:
- 2,2',3-trihydroxydiphenyl ether [2,2',3-trihydroxydiphenyl ether(2−)]: CHEBI:79174; formula C12H8O4, charge -2; SMILES [O-]c1ccccc1Oc1cccc(O)c1[O-]
- O2 [dioxygen]: CHEBI:15379; formula O2, charge 0; SMILES O=O
- H(+) [hydron]: CHEBI:15378; formula H, charge 1; SMILES [H+]
Right side:
- 2-hydroxy-6-(2-hydroxyphenoxy)-6-oxo-cis,cis-hexa-2,4-dienoate: CHEBI:19327; formula C12H9O6, charge -1; SMILES O=C(/C=C\C=C(\O)C(=O)[O-])Oc1ccccc1O
Reaction SMILES (left to right): [O-]C1=CC=CC=C1OC1=C([O-])C(O)=CC=C1.O=O.[H+]>>O=C(/C=C\C=C(\O)C(=O)[O-])OC1=C(O)C=CC=C1
Status: approved, chemically balanced.
Cross-references: MetaCyc R604-RXN; KEGG R05413
Comment: Reaction catalysed by 2,2',3-trihydroxy-biphenyl dioxygenase (DbfB, EC 1.13.11.-)

Literature: PMID:9683494
